Organism: Homo sapiens
Source: ICELLNET complex, subfamily

Members (8):
IGFBP7, IGFBPL1, INS, INSR, ISLR2, LEP, LTF, WFIKKN2

Category: Insulin family